enabled by PMU1 Scer
GO-CAM causal activity model. Organism: Saccharomyces cerevisiae S288C.
Gene products: PMU1

Other statements:
- PMU1 (located in peroxisome) [direct assay: PMID 36164978]